Relations of Homo sapiens RGS8 in Comparative Toxicogenomics Database, through Pathway Commons

RGS8 is affected by Aflatoxin B2 alpha [PMID 30157460]; Arsenic [PMID 25304211]; aflatoxin B1 [PMID 27153756]; bis(2-ethylhexyl) phthalate [PMID 31163220]; crocidolite asbestos [PMID 29523930]; niclosamide [PMID 36318118]; silicon dioxide [PMID 25895662].